# hsa-miR-320b

Organism: Homo sapiens
Source: DIANA-TarBase

Experimentally supported targets (129):
ESRRG, TSC22D2, TESPA1, NADK, POU2F1, NCOA2, CAP1, RAB14, KLF13, SMNDC1, BCL2L11, ZNF107, PTPN12, ZNF714, PBX1, NBPF12, PPP1R9A, CFAP206, WARS1, RGS5, RORA, DENND4C, CMPK1, HNRNPF, SSX2IP,
INTS14, SEC24D, TMED10, NOLC1, PER2, DIP2C, EPG5, GPAT4, NIPA2, HSP90AB1, RNF139, GARRE1, RACK1, TMX3, MAPK8IP3, BTG2, ASXL2, CHD9, RNF185, PRRC2C, RAD23B, UNK, DHX36, XPO4, RIT1,
BROX, PIKFYVE, PDLIM5, SLC48A1, UBE2W, KRTAP2-3, PPM1A, CHD4, TRIM24, MAPK4, PRKX, TMEM97, WLS, RAB3IP, TET3, LMAN1, ANKRD17, MAP1A, ATM, PJA2, H2BC21, UBN2, HLA-DPA1, PBX3, DCP1A,
MIER3, JUN, BLOC1S1, TM4SF4, RAB11FIP2, ARFIP1, UBE2H, OSTC, FGL1, BAZ2A, ACTR2, TCF7L2, RNF150, TRAPPC14, CCDC82, BDP1, MLLT3, RGS10, GPCPD1, HIPK1, SFT2D2, CYB561D1, PHC3, SUSD6, SLC25A3,
PTPRN, VPS35, CANX, PLEKHA3, HERC1, ABHD12, ZNF675, WWTR1, COPG2, TASOR2, WDFY2, LYN, BABAM2, DIPK1A, RBMS2, SLC2A3, LRP6, DESI2, CCND2, KRIT1, TOB1, UBAP1, RAC1, CNIH1, MID1IP1,
RRP1B, LATS1, AGO1, PTP4A2
